Reactions and enzymes of one metabolic pathway
- 3-hexulose-6-phosphate synthase (EC 4.1.2.43) [Bacillus subtilis subsp. subtilis str. 168 hxlA]: D-arabino-hex-3-ulose 6-phosphate = D-ribulose 5-phosphate + formaldehyde
   note: natural substrates
   ids: KEGG R05338; MetaCyc R10-RXN; SABIO-RK 561; BRENDA BR48972
- 6-phospho-3-hexuloisomerase (EC 5.3.1.27) [Bacillus subtilis subsp. subtilis str. 168 hxlB]: D-arabino-hex-3-ulose 6-phosphate = D-fructose 6-phosphate
   note: natural substrates
   ids: KEGG R05339; MetaCyc R12-RXN; SABIO-RK 560; BRENDA BR48975
Gene names in square brackets are Swiss-Prot proteins with that EC number.

Pathway: ribulose monophosphate pathway (BRENDA pathway; reactions matched in BKMS-react)